Relations of Homo sapiens (S)-3-hydroxydecanoyl-CoA in Recon X, through Pathway Commons
The pairs below are inferred automatically from reactions and complexes. Any citations are for those, not for the pair itself.

(S)-3-hydroxydecanoyl-CoA is produced from 3-hydroxydecanoylcarnitine [PMID 44]; 3-oxodecanoyl-CoA [PMID 1550553, 1651711, 7150615, 8188243, 8687463, 9553139 and 2 more]; FAD [PMID 1730577, 1912723, 7318031]; coenzyme A(4-) [PMID 44]; decanoyl-CoA(4-) [PMID 1730577, 1912723, 7318031]; trans-dec-2-enoyl-CoA(4-) [PMID 8012501, 8188243].
(S)-3-hydroxydecanoyl-CoA is used to produce 3-hydroxydecanoylcarnitine [PMID 44]; 3-oxodecanoyl-CoA [PMID 1550553, 1651711, 7150615, 8188243, 8687463, 9553139 and 2 more]; coenzyme A(4-) [PMID 44]; trans-dec-2-enoyl-CoA(4-) [PMID 8012501, 8188243].
(S)-3-hydroxydecanoyl-CoA reacts with (R)-carnitine [PMID 44].